Text mining of the figure suggests these Homo sapiens genes: ATR, ATM, COPD, CXCR4, IGF1, NGF, LAP, HLA-DRB1, TERT, GPI, ALDOC, LOXL2, HGF, ALDOA, FECH, MAK

Caption: MetaCore pathway analysis of L-antigen 3 (LAGE3) co-expressed genes in a breast cancer database. (A) We exported LAGE3 co-expressed genes from TCGA and METABRIC breast cancer datasets to the MetaCore pathway analytical tool to find the relationship between our selected genes and enriched biological pathways. (B) The MetaCore pathway analysis of “biology processes” and “transcription_HIF-1 targets”-related pathways were correlated with breast cancer development.
Paper: Analysis of LAGEs Family Gene Signature and Prognostic Relevance in Breast Cancer. Hoang Dang Khoa Ta, et al. Diagnostics (Basel). 2021 Apr;11(4):726. PMC8074247, F10
Pathway figure: Analysis of LAGEs Family Gene Signature and Prognostic Relevance in Breast Cancer
